microRNA: mmu-miR-23b-3p
Species: Mus musculus
Database: miRTarBase
Content: experimentally tested microRNA to target interactions; genes are those of the organism named

Repressed targets with strong evidence (13):
- Smad4 (SMAD family member 4): Luciferase reporter assay; In situ hybridization, Luciferase reporter assay, Microarray, Northern blot, qRT-PCR (site TGGGCGCTCAGCCCTTTAGTGTGT); PMID 20216554, 19582816
- Lmnb1 (lamin B1): Luciferase reporter assay, Western blot (site AUUUUUGUAUUUCCUUUAUGUGAAUUUU, AUCCAUACACGUUGUAAGAUGUGAAUUAUUGACA); PMID 19259393
- Nox4 (NADPH oxidase 4): Immunohistochemistry, Luciferase reporter assay, qRT-PCR, Western blot (site GGGATAGCATTGGAAATGTAAATGAGGAA); PMID 23152062
- Hdac2 (histone deacetylase 2): Luciferase reporter assay, Western blotting, qRT-PCR, ELISA; PMID 33415668
- Hes1 (hes family bHLH transcription factor 1): Luciferase reporter assay (site GUGGAGACCGUGGCGGAACUGAG, CGAGAUUUCUUUUUUUAUGUGAU); Unknown, Western blot, Luciferase reporter assay, Other; PMID 17150554, 14510471
- Smad3 (SMAD family member 3): Luciferase reporter assay; In situ hybridization, Luciferase reporter assay, Microarray, Northern blot, qRT-PCR (site GAAAGTGTACCCTCCAATGTGAT); Luciferase reporter assay, qRT-PCR, Western blot (site AAUGCGA); PMID 20216554, 19582816, 28062322
- Celf1 (CUGBP, Elav-like family member 1): Luciferase reporter assay, qRT-PCR, Western blot; PMID 20299448
- Tab3 (TGF-beta activated kinase 1/MAP3K7 binding protein 3): Luciferase reporter assay, Western blotting, qRT-PCR; PMID 31949662
- Celf2 (CUGBP, Elav-like family member 2): Luciferase reporter assay, qRT-PCR, Western blot; PMID 20299448
- Smad5 (SMAD family member 5): Luciferase reporter assay; In situ hybridization, Luciferase reporter assay, Microarray, Northern blot, qRT-PCR (site AGGTAATATTCATCAGTGTAATGTGA); PMID 20216554, 19582816
- Rtl1 (retrotransposon Gaglike 1): Immunoprecipitaion, Luciferase reporter assay, qRT-PCR, Western blot, Real time qRT-PCR; PMID 18716031
- Fas (Fas cell surface death receptor): FACS, Luciferase reporter assay, qRT-PCR (site augaaauuuguauuaaaugugaa, auguaauuuguauuaaaugugaa); PMID 24356489
- Tmod1 (tropomodulin 1): Luciferase reporter assay (site AUAAAACAUGGCUAAUGUGAAGUUU, AUAAAACAUGGCUTTACACAAGUUU); PMID 26308647

Weak evidence from HITS-CLIP, PMID 19536157 (1):
- Ms4a4c (membrane-spanning 4-domains, subfamily A, member 4C)

Weak evidence from HITS-CLIP, PMID 21258322 (5):
- Fbxl17 (F-box and leucine-rich repeat protein 17)
- Itpk1 (inositol 1,3,4-triphosphate 5/6 kinase)
- Mbd4 (methyl-CpG binding domain protein 4)
- Nrp2 (neuropilin 2)
- Ptpre (protein tyrosine phosphatase receptor type E)

Weak evidence from HITS-CLIP, PMID 23142080 (4):
Hspa12a, Hycc2, Pde10a, Rbm44

Weak evidence from HITS-CLIP, PMID 25083871 (6):
- Gprasp3 (G protein-coupled receptor associated sorting protein family member 3)
- Il17ra (interleukin 17 receptor A)
- Lrch1 (leucine-rich repeats and calponin homology (CH) domain containing 1)
- Magea5 (MAGE family member A5)
- Tgfb2 (transforming growth factor, beta 2)
- Zfp488 (zinc finger protein 488)

Weak evidence from HITS-CLIP, PMID 26203562 (1):
Map7d1
